Organism: Escherichia coli K-12 MG1655
General function: oxidoreductase activity, acting on CH-OH group of donors

## Gene Ontology
Function: flavin adenine dinucleotide binding; integral component of membrane; oxidoreductase activity, acting on CH-OH group of donors; plasma membrane

Protein: UPF0053 inner membrane protein YfjD (yfjD, b4461, UniProt P37908)